lipopolysaccharide A
Mus musculus, Comparative Toxicogenomics Database, MeSH C082161

Lipopolysaccharide A results in decreased expression of mRNA:
- Acadm, Esrra, Ppargc1a (PMID 16061943)

Lipopolysaccharide A results in decreased activity of protein:
- Acadm (PMID 16061943)

Lipopolysaccharide A results in increased expression of mRNA:
- Gadd45b (PMID 15797874)

Interactions in context:
- lipopolysaccharide A inhibits the reaction [ESRRA protein binds to ACADM promoter] (PMID 16061943)
- lipopolysaccharide A promotes the reaction [bradykinin, des-Arg(9)- results in increased expression of BDKRB1 protein] (PMID 16039549)
- Bortezomib inhibits the reaction [lipopolysaccharide A results in increased expression of GADD45B mRNA] (PMID 15797874)
- Dexamethasone inhibits the reaction [lipopolysaccharide A results in increased expression of GADD45B mRNA] (PMID 15797874)
- Thalidomide inhibits the reaction [lipopolysaccharide A results in increased expression of GADD45B mRNA] (PMID 15797874)
- Auranofin inhibits the reaction [lipopolysaccharide A results in increased degradation of IRAK1 protein] (PMID 17034761)
- Auranofin inhibits the reaction [lipopolysaccharide A results in increased activity of IRF3 protein] (PMID 17034761)
- Auranofin inhibits the reaction [lipopolysaccharide A results in increased phosphorylation of IRF3 protein] (PMID 17034761)
- [lipopolysaccharide A co-treated with Auranofin] results in decreased expression of PTGS2 protein (PMID 17034761)
- Auranofin inhibits the reaction [lipopolysaccharide A promotes the reaction [TLR4 protein binds to TLR4 protein]] (PMID 17034761)
